Kinase: Dyrk1a (dual-specificity tyrosine phosphorylation regulated kinase 1a)
Species: Mus musculus
Database: PhosphoSitePlus kinase-substrate dataset
Notation: residue and position, then seven residues on each side, with modifiable residues in lower case

Substrates (10):
- Amph (amphiphysin): S293 PAPVRPRsPsQtRKG (in vitro, human kinase)
- Casp9 (caspase 9): T163 PEVLRPEtPRPVDIG (in vivo and in vitro, human kinase); T163 PEVLRPEtPRPVDIG (in vitro)
- Ccnd3 (cyclin D3): T283 QGPSQTStPTDVTAI (in vitro, human kinase)
- Cry2 (cryptochrome circadian regulator 2): S557 ALSsGPAsPKRKLEA (in vivo and in vitro)
- Gsk3b (glycogen synthase kinase 3 beta): T356 KLPNGRDtPALFNFT (in vivo and in vitro)
- Id2 (inhibitor of DNA binding 2): T27 LGISRsKtPVDDPMS (in vivo, human kinase)
- Rcan1 (regulator of calcineurin 1): T246 QTRRPEYtPIHLS__ (in vivo, human kinase)
- Sirt1 (sirtuin 1): T522 HLSELPPtPLHIsED (in vivo and in vitro, human kinase)
- Stxbp1 (syntaxin binding protein 1): T479 TyQLSRWtPIIkDIM in Sec1 (in vivo and in vitro)
- Traf3 (TNF receptor-associated factor 3): S29 QPDRGAGsVLVPEQG (in vivo and in vitro, human kinase)
